One subsystem of iAM_Pb448, a genome-scale metabolic model of Plasmodium berghei: 3 reactions and 9 genes.
The model file names no subsystems; reactions are grouped by the subsystem or pathway that their identifiers have in BiGG, VMH, KEGG or MetaCyc, so a group may be only a fragment of its pathway.

1. Stearoyl CoA desaturase  n C180CoA   n C181CoA, EC 1.14.19.1
   H+ + Nicotinamide adenine dinucleotide phosphate - reduced + O2 + Stearoyl-CoA (n-C18:0CoA) → 2 H2O + Nicotinamide adenine dinucleotide phosphate + Octadecenoyl-CoA (n-C18:1CoA)  (cytosol)
   Genes: PBANKA_111070 and PBANKA_114340 and PBANKA_144700

2. Long-Chain-Fatty-Acid Coenzyme A Ligase
   ATP + Coenzyme A + Dodecanoate (n-C12:0) → AMP + Dodecanoyl-CoA (n-C12:0CoA) + Diphosphate  (cytosol)
   Genes: PBANKA_123990 or PBANKA_111870 or PBANKA_010470 or PBANKA_031180 or PBANKA_145330 or PBANKA_0311800

3. Fatty acid  CoA ligase  tetradecenoate, EC 6.2.1.3
   ATP + Coenzyme A + Tetradecenoate (n-C14:1) → AMP + Diphosphate + Tetradecenoyl-CoA (n-C14:1CoA)  (cytosol)
   Genes: PBANKA_123990 or PBANKA_111870 or PBANKA_010470 or PBANKA_031180 or PBANKA_145330 or PBANKA_0311800

Subsystem: Fatty Acid Metabolism